Pathway: glycerol degradation via glycerol kinase pathway
Organism: Mannheimia succiniciproducens (strain KCTC 0769BP / MBEL55E)

Class: Polyol metabolism

Sub-pathway: glycerone phosphate from sn-glycerol 3-phosphate (anaerobic route)
Step 1 of 1: Anaerobic glycerol-3-phosphate dehydrogenase subunit B, gene glpB (MS1994), UniProt Q65R09, EC 1.1.5.3
  a quinone + sn-glycerol 3-phosphate = dihydroxyacetone phosphate + a quinol [RHEA:18977]
  Cofactors: FMN
  Evidence for the pathway: by sequence model
